MNXR134816: FACOAL150(anteiso)

Reaction: diphosphate + fa4coa + AMP = ATP + fa4 + CoA
Not balanced or not checked.
Compounds:
- diphosphate (MNXM11; chebi:33019), HO7P2, charge -3, SMILES [H]OP(=O)([O-])OP(=O)([O-])[O-]
- fa4coa (MNXM5745; seedM:cpd11439)
- AMP (MNXM728294; chebi:456215), C10H12N5O7P, charge -2, SMILES NC1=NC=NC2=C1N=CN2[C@@H]1O[C@H](COP(=O)([O-])[O-])[C@@H](O)[C@H]1O
- ATP (MNXM3; chebi:30616), C10H12N5O13P3, charge -4, SMILES NC1=NC=NC2=C1N=CN2[C@@H]1O[C@H](COP(=O)([O-])OP(=O)([O-])OP(=O)([O-])[O-])[C@@H](O)[C@H]1O
- fa4 (MNXM4586; seedM:cpd11438)
- CoA (MNXM727276; chebi:57287), C21H32N7O16P3S, charge -4, SMILES CC(C)(COP(=O)([O-])OP(=O)([O-])OC[C@H]1O[C@@H](N2C=NC3=C2N=CN=C3N)[C@H](O)[C@@H]1OP(=O)([O-])[O-])[C@@H](O)C(=O)NCCC(=O)NCCS
EC numbers: 6.2.1.3 (long-chain-fatty-acid--CoA ligase)

The same reaction in each source database:
- ModelSEED rxn05248 (FACOAL150(anteiso); fatty-acid--CoA ligase (anteiso-C15:0)): ATP + CoA + fa4 = PPi + AMP + fa4coa
